LIFR signalling
Organism: Homo sapiens
Source: CellChatDB v2

Ligand -> receptor pairs (+ joins subunits):
1. CNTF -> CNTFR+LIFR+IL6ST (secreted signaling; KEGG: hsa04060)
2. CLCF1 -> CNTFR+LIFR+IL6ST (secreted signaling; KEGG: hsa04060)
3. CTF1 -> LIFR+IL6ST (secreted signaling; KEGG: hsa04060)
4. LIF -> LIFR+IL6ST (secreted signaling; KEGG: hsa04060)

Ligand-side genes: CLCF1 (Cardiotrophin-like cytokine factor 1); CNTF (Ciliary neurotrophic factor); CTF1 (Cardiotrophin-1); LIF (Leukemia inhibitory factor)
Receptor genes: CNTFR (Ciliary neurotrophic factor receptor subunit alpha); IL6ST (Interleukin-6 receptor subunit beta); LIFR (Leukemia inhibitory factor receptor)